Pathway figure: Three intracellular signaling pathways are shown schematically
Paper: Somatic Mosaicism in the Human Genome. Donald Freed, et al. Genes (Basel). 2014 Dec;5(4):1064-1094. PMC4276927, F4
Automatic matches of the figure's words to Homo sapiens gene names (unchecked): GNAQ, PIK3CA, PDK1, NF1, MAP2, MAP2K1, TSC1, MAPK3, TSC2, RHEB, MTOR
Automatic matches of the figure's words to Mus musculus gene names (unchecked): Gnaq, Pik3ca, ras, Pdk1, Nf1, Map2, Map2k1, Tsc1, Mapk3, Tsc2, Rheb, Mtor

Caption: Three intracellular signaling pathways are shown schematically. (At left), receptor tyrosine kinase activity leads to activation of PIK3CA, AKT, and mechanistic target of rapamycin (mTOR) [,]. mTOR participates in complexes (TORC1, activated by RHEB; TORC2, inhibited by RHEB) that regulate cell growth, proliferation, survival, and cell cycle progression. This pathway includes genes that are frequently mutated in tumors such as PIK3CA and PTEN (not shown); (At center), secreted growth factors bind to receptor tyrosine kinase receptors on the cell surface leading to activation of the low molecular weight G protein Ras and subsequent activation of Raf, MEK 1/2, and ERK 1/2 (official gene symbols MAPK3, MAPK1); (At right), a G-protein coupled receptor (GPCR) pathway is shown [,]. Ligands such as vasopressin, endothelin, glutamate, or norepinephrine bind to a GPCR. When bound by ligand, the receptor activates a G protein alpha subunit such as Gαq that binds and hydrolyzes GTP. This leads to activation of phospholipase Cβ producing inositol 1,4,5-triphosphate (IP3) and membrane-associated diacylglycerol (DAG). DAG, through activation of protein kinase C, may activate the Raf/MEK/ERK pathway. IP3 may bind to an IP3 receptor activating calcium signaling pathways (not shown). Other G protein α subunits (such as Gαs encoded by GNAS) activate membrane-bound adenylate cyclase, producing cyclic AMP (cAMP) that activates protein kinase A (not shown).
